Data on one enzyme class from the literature (BRENDA)
Reaction: 1-hydroxy-2-naphthoate + NAD(P)H + H+ + O2 = 1,2-dihydroxynaphthalene + NAD(P)+ + H2O + CO2

Deveryshetty, J.; Phale, P.S. Biodegradation of phenanthrene by Alcaligenes sp. strain PPH: partial purification and characterization of 1-hydroxy-2-naphthoic acid hydroxylase (2010), FEMS Microbiol. Lett., 311, 93-101.
Organisms: Alcaligenes sp., no activity in Pseudomonas putida, no activity in Pseudomonas putida CSV86
Natural substrates and products: 1-hydroxy-2-naphthoate + NADH + O2 -> 1,2-dihydroxynaphthalene + NAD+ + H2O + CO2 (a flavoprotein monooxygenase specific for 1-hydroxy-2-naphthoic acid, no activity with any other hydroxynaphthoic acid analogues, o-phthalic acid, 3,4-dihydroxybenzoic acid, or salicylic acid. In the naphthalene route, 1-hydroxy-2-naphthoic acid is metabolized via 1,2-dihydroxynaphthalene and salicylic acid to catechol by a series of enzymatic steps similar to naphthalene metabolic pathway) [Alcaligenes sp.]; 1-hydroxy-2-naphthoate + NADPH + O2 -> 1,2-dihydroxynaphthalene + NADP+ + H2O + CO2 (a flavoprotein monooxygenase specific for 1-hydroxy-2-naphthoic acid, no activity with any other hydroxynaphthoic acid analogues, o-phthalic acid, 3,4-dihydroxybenzoic acid, or salicylic acid) [Alcaligenes sp.]
Substrates and products: 1-hydroxy-2-naphthoate + NADH + O2 -> 1,2-dihydroxynaphthalene + NAD+ + H2O + CO2 (a flavoprotein monooxygenase specific for 1-hydroxy-2-naphthoic acid, no activity with any other hydroxynaphthoic acid analogues, o-phthalic acid, 3,4-dihydroxybenzoic acid, or salicylic acid) [Alcaligenes sp.]; substrate specificity, overview. No activity on salicylic acid, 3-hydroxy-2-naphthoic acid, 2-hydroxy-1-naphthoic acid, 3-hydroxybenzoic acid, 4-hydroxybenzoic acid, 3,4-dihydroxybenzoic acid, 1-naphthol, 2-naphthol, 1-naphthoic acid, 2-naphthoic acid, gentisic acid or catechol [Alcaligenes sp.]
Cofactors: FAD (holoenzyme contains FAD. Km is 0.0047 mM. Preparation of the apoenzyme by the acid-ammonium sulfate, at 2 M, dialysis method, the apoenzyme is colorless, inactive and loses the characteristic flavin absorption spectra but regains about 90% of maximal activity when reconstituted with FAD) [Alcaligenes sp.]; FMN is a poor substitute for FAD [Alcaligenes sp.]; NADH (Vmax/Km is similar for NADPH and NADH) [Alcaligenes sp.]; NADPH (Vmax/Km is similar for NADPH and NADH) [Alcaligenes sp.]
Metals and ions: no effect by 1 mM of Fe2+, Fe3+, Mg2+, Mn2+, Ca2+, Zn2+, and Cu2+, and by metal chelators, such as EDTA, 2,2-dipyridyl and 1',10'-phenanthroline, at 1 mM [Alcaligenes sp.]
KM: 0.0716 mM for 1-hydroxy-2-naphthoate (pH 7.5, 30°C, with NADH) [Alcaligenes sp.]; 0.0755 mM for 1-hydroxy-2-naphthoate (pH 7.5, 30°C, with NADPH) [Alcaligenes sp.]; 0.0846 mM for NADPH (pH 7.5, 30°C) [Alcaligenes sp.]; 0.087 mM for NADH (pH 7.5, 30°C) [Alcaligenes sp.]
Specific activity: 0.0031 µmol/min/mg (salicylate-grown cells, pH 7.5, 30°C) [Alcaligenes sp.]; 0.0877 µmol/min/mg (phenanthrene-grown cells, pH 7.5, 30°C) [Alcaligenes sp.]; 25.3 µmol/min/mg (purified enzyme, cofactor NADPH, pH 7.5, 30°C) [Alcaligenes sp.]
Function: metabolism (in the naphthalene route, 1-hydroxy-2-naphthoic acid is metabolized via 1,2-dihydroxynaphthalene and salicylic acid to catechol by a series of enzymatic steps similar to naphthalene metabolic pathway) [Alcaligenes sp.]
Expression: up-regulated (the enzyme is induced by growth on phenanthrene) [Alcaligenes sp.]
Source tissue: culture condition:phenanthrene-grown cell [Alcaligenes sp.]; culture condition:salicylate-grown cell (significantly lower activity compared to phenanthrene-grown cells) [Alcaligenes sp.]
Subunits: homodimer (2 * 34000, SDS-PAGE) [Alcaligenes sp.]
Molecular weight: 34000 Da (2 * 34000, SDS-PAGE) [Alcaligenes sp.]; 66000 Da (gel filtration) [Alcaligenes sp.]
pH optimum: 7.5 [Alcaligenes sp.]
Temperature optimum: 30 °C (assay at) [Alcaligenes sp.]
Thermal stability: 60 °C (5 min, cell-free extract, the enzyme is stable in presence of 1-hydroxy-2-naphthoic acid) [Alcaligenes sp.]
Stability: 1-hydroxy-2-naphthoic acid hydroxylase in the cell-free extract is stabilized by 0.1 mM 1-hydroxy-2-naphthoic acid, 5 mM FAD, 2 mM DTT, and 5% glycerol [Alcaligenes sp.]; repeated freezing and thawing led to inactivation of the enzyme [Alcaligenes sp.]
Storage: -20°C, purified enzyme, stabilized by 0.1 mM 1-hydroxy-2-naphthoic acid, 5 mM FAD, 2 mM DTT, and 5% glycerol, retains 100% activity, after 60 days [Alcaligenes sp.]
Purification: native enzyme 81fold by heat treatment at 60°C, ammonium sulfate fractionation and anion exchange chromatography. Additional purification steps, such as hydrophobic interaction chromatography or gel filtration, lead to the total or a significant, 70%, loss of activity, respectively, without achieving any further purification [Alcaligenes sp.]

Nayak, A.S.; Sanjeev Kumar, S.; Santosh, Kumar, M.; Anjaneya, O.; Karegoudar, T.B. A catabolic pathway for the degradation of chrysene by Pseudoxanthomonas sp. PNK-04 (2011), FEMS Microbiol. Lett., 320, 128-134.
Organisms: Pseudoxanthomonas sp., Pseudoxanthomonas sp. PNK-04
Natural substrates and products: 1-hydroxy-2-naphthoate + NAD(P)H + O2 -> 1,2-dihydroxynaphthalene + NAD(P)+ + H2O + CO2 (the enzyme is involved in the catabolic pathway for the degradation of chrysene. The proposed catabolic pathway for chrysene degradation by strain PNK-04 is chrysene/hydroxyphenanthroic acid/1-hydroxy-2-naphthoic acid/1,2-dihydroxynaphthalene/salicylic acid/catechol/cis,cis-muconic acid) [Pseudoxanthomonas sp., Pseudoxanthomonas sp. PNK-04]
Source tissue: culture condition:1-hydroxy-2-naphthoic acid-grown cell [Pseudoxanthomonas sp.]; culture condition:chrysene-grown cell [Pseudoxanthomonas sp.]; culture condition:salicylic acid-grown cell [Pseudoxanthomonas sp.]

Enzyme: EC 1.14.13.135: 1-hydroxy-2-naphthoate hydroxylase.
Class: Oxidoreductases > Acting on paired donors, with incorporation or reduction of molecular oxygen > With NADH or NADPH as one donor, and incorporation of one atom of oxygen into the other donor
Synonyms: 1-hydroxy-2-naphthoic acid hydroxylase
KEGG pathways: Microbial metabolism in diverse environments; Polycyclic aromatic hydrocarbon degradation
Deveryshetty 2010, Protein: phenanthrene-degrading [Alcaligenes sp.]
Deveryshetty 2010, Names used: 1-hydroxy-2-naphthoic acid hydroxylase [Alcaligenes sp.]